Organism: Mus musculus
Source: CORUM 5.0

Subunits:
- Cacna1f
- Cacna2d4
- Cacnb2

Complex: Voltage-gated Cav1.4 channel (alpha1, beta2, alpha2-delta4 )